MIBiG BGC0001599: fragin

Organism: Burkholderia cenocepacia H111 (NCBI taxon 1055524)
Biosynthetic class: NRPS, Type I
Locus: HG938371.2, positions 222371-231743
Annotation: completeness unknown, quality questionable.

Compounds
fragin: C13H27N3O3, 273.2052 Da; SMILES CCCCCCCC(=O)NCC(C(C)C)/[N+](=N/O)/[O-]

Genes, in cluster order
I35_4188 (CDN62024.1; 448 aa, - strand): Omega-amino acid--pyruvate aminotransferase. predicted role: biosynthetic, additional; domain order Aminotran_3; EC 2.6.1.18
I35_4189 (CDN62025.1; 453 aa, - strand): Enterobactin synthetase component F. predicted role: biosynthetic, additional; domain order Condensation_Starter
I35_4190 (CDN62026.1; 88 aa, - strand): hypothetical protein
I35_4191 (CDN62027.1; 260 aa, + strand): PROBABLE REMNANT OF A TRANSPOSASE GENE PROTEIN
I35_4192 (CDN62028.1; 129 aa, + strand): hypothetical protein
I35_4193 (CDN62029.1; 308 aa, + strand): hypothetical protein
I35_4194 (CDN62030.1; 1188 aa, + strand): Peptide synthetase. predicted role: biosynthetic; domain order AMP-binding - PCP - TD
I35_4195 (CDN62031.1; 162 aa, + strand): hypothetical protein. domain order Polyketide_cyc2

Assembly line
Module Unk01 on I35_4194 (NRPS type1): adenylation selecting valine [Structure-based inference [PMID 29602945]]

References: PMID 29602945